Type: protein
Organism: Homo sapiens

Targets:
- [this protein] up-regulates the activity of GNA11 by binding. PMID 35302493
- [this protein] up-regulates the activity of GNA12 by binding. PMID 12853286, PMID 35302493
- [this protein] up-regulates the activity of GNA13 by binding. PMID 12853286, PMID 35302493, PMID 37742189
- [this protein] up-regulates the activity of GNA14 by binding. PMID 31160049, PMID 35302493
- [this protein] up-regulates the activity of GNA15 by binding. PMID 37742189, PMID 35302493, PMID 31160049
- [this protein] up-regulates the activity of GNAI1 by binding. PMID 31160049, PMID 35302493
- [this protein] up-regulates the activity of GNAI2 by binding. PMID 35302493
- [this protein] up-regulates the activity of GNAI3 by binding. PMID 31160049
- [this protein] up-regulates the activity of GNAL by binding. PMID 31160049
- [this protein] up-regulates the activity of GNAO1 by binding. PMID 31160049, PMID 37742189, PMID 35302493
- [this protein] up-regulates the activity of GNAQ by binding. PMID 37742189, PMID 35302493, PMID 31160049
- [this protein] up-regulates GNAQ by binding. PMID 11313903
- [this protein] up-regulates the activity of GNAS by binding. PMID 37742189, PMID 31160049, PMID 35302493
- [this protein] up-regulates the activity of GNAZ by binding. PMID 35302493

Regulator: CCKAR
Identifier: P32238
Protein name: Cholecystokinin receptor type A